# AEP complex
Type: complex
Organism: Homo sapiens
Identifier: SIGNOR-C117
Members: AFF1, MLLT1, AFF4, P-TEFb

Targets:
AEP complex (complex) increases the expression of HOXA9 (indirect). PMID 20854876
AEP complex (complex) increases the expression of MEIS1 (indirect). PMID 20854876